# Moxonidine Drug Metabolism (PW132515)

Organism: Homo sapiens
Category: Metabolic

## Description
Moxonidine is a drug that is not metabolized by the human body as determined by current research and biotransformer analysis. Moxonidine passes through the liver and is then excreted from the body mainly through the kidney.

## Proteins
Solute carrier organic anion transporter family member 1B1 (SLCO1B1, Q9Y6L6)

## Compounds and other labels in the diagram
Liver; Moxonidine

## References
PMID 29126136